Imam2011_RhodobacterSphaeroides_MetabolicNetwork (BioModels MODEL1106220000): Porphyrin and chlorophyll metabolism
Organism: Cereibacter sphaeroides
59 reactions and 55 genes.

- Succinyl-CoA + Glycine + H → 5-Aminolevulinate + CoA + CO2 in the cytosol. 5-aminolevulinate synthase, encoded by RSP_2984 or RSP_3028.
- 2 5-Aminolevulinate ⇌ Porphobilinogen + 2 H2O + H in the cytosol. delta-aminolevulinic acid dehydratase, encoded by RSP_2848.
- 4 Porphobilinogen + H2O → Hydroxymethylbilane + 4 NH3 in the cytosol. porphobilinogen deaminase, encoded by RSP_0679.
- Hydroxymethylbilane ⇌ UroporphyrinogenIII + H2O in the cytosol. hypothetical protein, encoded by RSP_6208.
- UroporphyrinogenIII + 4 H ⇌ CoproporphyrinogenIII + 4 CO2 in the cytosol. uroporphyrinogen decarboxylase, encoded by RSP_0680.
- CoproporphyrinogenIII + Oxygen + 2 H → ProtoporphyrinogenIX + 2 CO2 + 2 H2O in the cytosol. coproporphyrinogen III oxidase, encoded by RSP_0682 or RSP_3816.
- ProtoporphyrinogenIX + 3 Oxygen → Protoporphyrin + 3 H2O2 in the cytosol. RXN0661, encoded by RSP_1508.
- ATP + Protoporphyrin + Magnesium + H2O ⇌ ADP + Orthophosphate + Magnesiumprotoporphyrin + 2 H in the cytosol. magnesium chelatase, encoded by RSP_0274 and RSP_0273andRSP_0287.
- S-Adenosyl-L-methionine + Magnesiumprotoporphyrin ⇌ S-Adenosyl-L-homocysteine + Magnesiumprotoporphyrinmonomethylester in the cytosol. Mg-protoporphyrin IX methyl transferase, encoded by RSP_0289.
- 2 S-Adenosyl-L-methionine + UroporphyrinogenIII + H ⇌ 2 S-Adenosyl-L-homocysteine + Precorrin2 in the cytosol. uroporphyrin-III C-methyltransferase, encoded by RSP_2820 or RSP_1944.
- S-Adenosyl-L-methionine + Precorrin2 ⇌ S-Adenosyl-L-homocysteine + Precorrin3A in the cytosol. precorrin-2 C20-methyltransferase, encoded by RSP_2826.
- S-Adenosyl-L-methionine + Precorrin3B ⇌ S-Adenosyl-L-homocysteine + Precorrin4 + H in the cytosol. precorrin-3 methyltransferase, encoded by RSP_2824.
- S-Adenosyl-L-methionine + Precorrin4 ⇌ S-Adenosyl-L-homocysteine + Precorrin5 in the cytosol. precorrin-4 C11-methyltransferase, encoded by RSP_2821.
- Precorrin6X + Acetate + S-Adenosyl-L-homocysteine + H ⇌ Precorrin5 + S-Adenosyl-L-methionine + H2O in the cytosol. precorrin 6A synthase, encoded by RSP_2819.
- CoproporphyrinogenIII + 2 S-Adenosyl-L-methionine + 2 H → ProtoporphyrinogenIX + 2 CO2 + 2 L-Methionine + 2 5'-Deoxyadenosine in the cytosol. coproporphyrinogen III oxidase, encoded by RSP_0317 or RSP_0699 or RSP_1224.
- ProtoporphyrinogenIX + FAD ⇌ Protoporphyrin + FADH2 + 4 H in the cytosol. RXN1445, encoded by RSP_1508.
- Protoporphyrin + Fe2 ⇌ Heme + 2 H in the cytosol. ferrochelatase, encoded by RSP_1197.
- Heme + trans,trans-Farnesyldiphosphate + H2O ⇌ HemeO + Diphosphate in the cytosol. protoheme IX farnesyltransferase, encoded by RSP_1827.
- HemeO + Oxygen ⇌ HemeA + H2O in the cytosol. putative cytochrome oxidase assembly factor, encoded by RSP_3831.
- 2 S-Adenosyl-L-methionine + Precorrin6Y ⇌ 2 S-Adenosyl-L-homocysteine + Precorrin8X + CO2 + H in the cytosol. putative precorrin-6y C5,15-methyltransferase, encoded by RSP_2823.
- Precorrin8X + H ⇌ Hydrogenobyrinate in the cytosol. precorrin-8X methylmutase, encoded by RSP_6217.
- Hydrogenobyrinate + 2 L-Glutamine + 2 ATP + 2 H2O ⇌ Hydrogenobyrinatea,cdiamide + 2 Orthophosphate + 2 L-Glutamate + 2 ADP + 2 H in the cytosol. cobyrinic acid a,c-diamide synthase, encoded by RSP_3185.
- Adenosylcobyrinatea,cdiamide + 4 L-Glutamine + 4 ATP + 4 H2O ⇌ Adenosylcobyrinatehexaamide + 4 L-Glutamate + 4 Orthophosphate + 4 ADP + 3 H in the cytosol. cobyric acid synthase, encoded by RSP_0796.
- Adenosylcobyrinatehexaamide + D-1-Aminopropan-2-olO-phosphate + ATP ⇌ Adenosylcobinamidephosphate + ADP + Orthophosphate + H in the cytosol. adenosylcobinamide-phosphate synthase, encoded by RSP_0430.
- Adenosylcobinamide + ATP ⇌ Adenosylcobinamidephosphate + ADP + H in the cytosol. adenosylcobinamide kinase, encoded by RSP_0602.
- Adenosylcobinamide + GTP ⇌ Adenosylcobinamidephosphate + GDP + H in the cytosol. adenosylcobinamide kinase, encoded by RSP_0602.
- Adenosylcobinamidephosphate + GTP + H ⇌ Adenosine-GDP-cobinamide + Diphosphate in the cytosol. adenosylcobinamide kinase, encoded by RSP_0602.
- Adenosine-GDP-cobinamide + alpha-Ribazole ⇌ Cobamidecoenzyme + GMP + H in the cytosol. cobalamin-5-phosphate synthase, encoded by RSP_2427.
- Adenosylcobyrinatehexaamide + (R)-1-Aminopropan-2-ol + ATP → Adenosylcobinamide + ADP + Orthophosphate in the cytosol. adenosylcobinamide-phosphate synthase, encoded by RSP_0430.
- ATP + Cobinamide + H ⇌ Triphosphate + Adenosylcobinamide in the cytosol. cob(I)yrinic acid a,c-diamide adenosyltransferase, encoded by RSP_2831.
- ATP + Cob(I)yrinatea,cdiamide ⇌ Triphosphate + Adenosylcobyrinatea,cdiamide in the cytosol. cob(I)yrinic acid a,c-diamide adenosyltransferase, encoded by RSP_2831.
- Adenosylcobyrinatehexaamide + (R)-1-Aminopropan-2-ol + H ⇌ Adenosylcobinamide + H2O in the cytosol. adenosylcobinamide amidohydrolase, encoded by RSP_2406.
- Hydrogenobyrinatea,cdiamide + Cobaltion + ATP + H2O ⇌ Cob(II)yrinatea,cdiamide + Orthophosphate + ADP + 4 H in the cytosol. cobaltochelatase, encoded by RSP_2827 and RSP_1977and RSP_1976.
- 2 Cob(II)yrinatea,cdiamide + ReducedFMN ⇌ 2 Cob(I)yrinatea,cdiamide + FMN + H in the cytosol. cob(II)yrinic acid a,c-diamide reductase, encoded by RSP_3218.
- Precorrin3A + Oxygen + NADH + H ⇌ Precorrin3B + NAD + H2O in the cytosol. RXN1317, encoded by ?.
- Magnesiumprotoporphyrinmonomethylester + NADPH + H + Oxygen → 13(1)-Hydroxy-magnesium-protoporphyrinIX13-monomethylester + NADP + H2O in the cytosol. magnesium-protoporphyrin IX monomethyl ester cyclase, encoded by RSP_0294.
- 13(1)-Hydroxy-magnesium-protoporphyrinIX13-monomethylester + NADPH + H + Oxygen → 13(1)-Oxo-magnesium-protoporphyrinIX13-monomethylester + NADP + 2 H2O in the cytosol. magnesium-protoporphyrin IX monomethyl ester cyclase, encoded by RSP_0294.
- 13(1)-Oxo-magnesium-protoporphyrinIX13-monomethylester + NADPH + Oxygen → Divinylprotochlorophyllide + NADP + 2 H2O in the cytosol. magnesium-protoporphyrin IX monomethyl ester cyclase, encoded by RSP_0294.
- Divinylprotochlorophyllide + NADPH + H ⇌ Protochlorophyllide + NADP in the cytosol. bacteriochlorophyll synthase, 23 kDa subunit (BchJ), encoded by RSP_0280.
- Protochlorophyllide + ATP + H2O + H + Reducedferredoxin ⇌ Chlorophyllidea + ADP + Orthophosphate + Oxidizedferredoxin in the cytosol. protochlorophyllide reductase iron-sulfur ATP-binding protein, encoded by RSP_0285 and RSP_0286 and RSP_0288.
- Chlorophyllidea + Phytyldiphosphate ⇌ Chlorophylla + Diphosphate in the cytosol. bacteriochlorophyll/chlorophyll a synthase, encoded by RSP_0279.
- Chlorophyllidea + H2O ⇌ 3-Hydroxyethylchlorophyllidea in the cytosol. 2-vinyl bacteriochlorophyllide hydratase, encoded by RSP_0284.
- 3-Hydroxyethylchlorophyllidea + ATP + Reducedferredoxin + H + H2O ⇌ 3-Hydroxyethylbacteriochlorophyllidea + Oxidizedferredoxin + ADP + Orthophosphate in the cytosol. chlorophyllide reductase, encoded by RSP_0260 and RSP_0261 and RSP_0262.
- Bacteriochlorophyllideb + 2 H + Reducedferredoxin ⇌ Bacteriochlorophyllidea + Oxidizedferredoxin in the cytosol. RXN0627, encoded by ?.
- Bacteriochlorophyllidea + Phytyldiphosphate ⇌ Bacteriochlorophylla + Diphosphate in the cytosol. bacteriochlorophyll/chlorophyll a synthase, encoded by RSP_0279.
- 3-Hydroxyethylbacteriochlorophyllidea + Oxidizedferredoxin ⇌ Bacteriochlorophyllidea + Reducedferredoxin + 2 H in the cytosol. chlorophyll synthesis pathway, BchC, encoded by RSP_0263.
- Chlorophyllidea + ATP + Reducedferredoxin + H + H2O ⇌ 3-Vinylbacteriochlorophyllidea + Oxidizedferredoxin + ADP + Orthophosphate in the cytosol. chlorophyllide reductase, encoded by RSP_0260 and RSP_0261 and RSP_0262.
- 3-Vinylbacteriochlorophyllidea + H2O → 3-Hydroxyethylbacteriochlorophyllidea in the cytosol. 2-vinyl bacteriochlorophyllide hydratase, encoded by RSP_0284.
- Magnesiumprotoporphyrinmonomethylester + H2O → Divinylprotochlorophyllide + 6 H in the cytosol. magnesium-protoporphyrin IX monomethylester oxidative cyclase (Anaerobic), encoded by RSP_0281.
- Hydroxymethylbilane → UroporphyrinogenI + H2O in the cytosol. RXN0639, spontaneous (no gene).
- UroporphyrinogenI + 4 H ⇌ CoproporphyrinogenI + 4 CO2 in the cytosol. uroporphyrinogen decarboxylase, encoded by RSP_0680.
- 5-Aminolevulinate ⇌ (S)-4-Amino-5-oxopentanoate in the cytosol. aminotransferase, encoded by RSP_1569.
- L-Glutamyl-tRNA(Glu) + NADPH + H ⇌ (S)-4-Amino-5-oxopentanoate + tRNA(Glu) + NADP in the cytosol. RXN1284, encoded by ?.
- Precorrin6Y + NADP ⇌ Precorrin6X + NADPH + 3 H in the cytosol. cobalt-precorrin-6x reductase, encoded by RSP_2825.
- N1-(5-Phospho-alpha-D-ribosyl)-5,6-dimethylbenzimidazole + H2O → alpha-Ribazole + Orthophosphate in the cytosol. RXN0660, encoded by RSP_0789.
- Geranylgeranyldiphosphate + 3 H + 3 NADPH → Phytyldiphosphate + 3 NADP in the cytosol. geranylgeranyl hydrogenase, encoded by RSP_0277.
- Bacteriochlorophyllideb + Phytyldiphosphate ⇌ Bacteriochlorophyllb + Diphosphate in the cytosol. bacteriochlorophyll/chlorophyll a synthase, encoded by RSP_0279.
- Isopentenyldiphosphate ⇌ Dimethylallyldiphosphate in the cytosol. isopentenyl-diphosphate delta-isomerase, encoded by RSP_0276.
- ReducedFMN + Oxygen → Dimethylbenzimidazole + D-Erythrose4-phosphate + H2O in the cytosol. RXN1318, encoded by RSP_3218.

Genes: RSP_2984, RSP_3028, RSP_0680, RSP_0274, RSP_0273andRSP_0287, RSP_0279, ?, RSP_2848, RSP_0682, RSP_3816, RSP_0317, RSP_0699, RSP_1224, RSP_1197, RSP_0679, RSP_1827, RSP_0280, RSP_3831, RSP_1569, RSP_6208, RSP_2820, RSP_1944, RSP_2826, RSP_2824, RSP_2821, RSP_2819, RSP_2825, RSP_2823, RSP_6217, RSP_3185, RSP_2827, RSP_1977and, RSP_1976, RSP_2831, RSP_0796, RSP_0430, RSP_0602, RSP_2427, RSP_3218, RSP_0789, RSP_1508, RSP_0289, RSP_0294, RSP_0285, RSP_0286, RSP_0288, RSP_0284, RSP_0263, RSP_0277, RSP_0276, RSP_0260, RSP_0261, RSP_0262, RSP_2406, RSP_0281